MNXR161737: Phospholipid: diacylglycerol acyltransferase (14:0/16:1(9Z)/16:1(9Z))

Reaction: 1,2-Diacyl-sn-glycerol(14:0/16:1(9Z)) + Phosphatidylethanolamine(22:6(4Z,7Z,10Z,13Z,16Z,19Z)/16:1(9Z)) = 1-22:6(4Z,7Z,10Z,13Z,16Z,19Z)-2-lysophosphatidylethanolamine + Triacylglycerol (14:0/16:1(9Z)/16:1(9Z))
Not balanced or not checked.
Compounds:
- 1,2-Diacyl-sn-glycerol(14:0/16:1(9Z)) (MNXM1091499; biggM:12dgr1401619Z)
- Phosphatidylethanolamine(22:6(4Z,7Z,10Z,13Z,16Z,19Z)/16:1(9Z)) (MNXM1093913; biggM:pe226n31619Z)
- 1-22:6(4Z,7Z,10Z,13Z,16Z,19Z)-2-lysophosphatidylethanolamine (MNXM1091658; biggM:1agpe226)
- Triacylglycerol (14:0/16:1(9Z)/16:1(9Z)) (MNXM1094160; biggM:tag1401619Z1619Z)

The same reaction in each source database:
- BiGG PLDAGAT_MYRS_HDE_HDE_PE_15_c (Phospholipid: diacylglycerol acyltransferase (14:0/16:1(9Z)/16:1(9Z))): 1-22:6(4Z,7Z,10Z,13Z,16Z,19Z)-2-lysophosphatidylethanolamine + Triacylglycerol (14:0/16:1(9Z)/16:1(9Z)) = 1,2-Diacyl-sn-glycerol(14:0/16:1(9Z)) + Phosphatidylethanolamine(22:6(4Z,7Z,10Z,13Z,16Z,19Z)/16:1(9Z))
